ZNF615
Organism: Homo sapiens
Identifier: Q8N8J6
Protein name: Zinc finger protein 615

Regulation collected from pathway and interaction resources:
1. E2F4 (Transcription factor E2F4) regulates transcription of ZNF615 [HTRIdb; PMID 17531812]
2. YY1 (Transcriptional repressor protein YY1) induces transcription of ZNF615 [DoRothEA-A, ENCODE-proximal, HOCOMOCO, JASPAR, ORegAnno, DoRothEA confidence A; PMID 22951020]

Intercellular roles and location: intracellular